Relations of Homo sapiens CD207 in Comparative Toxicogenomics Database, through Pathway Commons
Gene-to-gene relations here were derived automatically, often by joining two papers through a shared chemical. They need not mean that one gene acts on the other.

CD207 is affected by CGP 52608 [PMID 28238834]; anthra[1,9-cd]pyrazol-6(2H)-one [PMID 15588916]; benzo[a]pyrene [PMID 27901495]; decabromodiphenyl ether [PMID 24834073]; nickel sulfate [PMID 15588916].
CD207 is in a complex with RORA.